Methylene Blue
Tetronarce californica, Comparative Toxicogenomics Database, MeSH D008751

Interactions in context:
- Methylene Blue binds to and results in decreased activity of ACHE protein (PMID 23159732)
- Methylene Blue binds to and results in increased stability of ACHE protein (PMID 23159732)
- [Methylene Blue results in increased chemical synthesis of Oxygen] which results in decreased activity of ACHE protein (PMID 23159732)
